Organism: Saccharomyces cerevisiae S288C
Assembly: Homodimer

Components:
- DCS1 (m7GpppX diphosphatase, UniProt Q06151), 2 copies

EC: 3.6.1.59
Rhea reactions: RHEA:65388
PDB structures: 5bv3, 6trq
Evidence: physical interaction evidence used in manual assertion (ECO:0000353); intact:EBI-15484526
References: PMID 22985415, PMID 32723815

Complex: DCS1 decapping scavenger complex
Complex Portal accession: CPX-1179
Also called: DcpS complex; DCS1 homodimer complex

m7G(5')pppN diphosphatase which degrades the 5-prime mRNA cap when the cap is no longer attached to the mRNA body but rather within short capped mRNA fragments that are generated from 3' to 5' mRNA decay. Releases m7GMP. Mononucleoside diphosphates (m7GDP and m3 2,2,7GDP) are not hydrolyzed by the complex, however mononucleoside triphosphates (m7GTP and m3 2,2,7GTP) are, demonstrating the importance of a triphosphate chain for DCS1 hydrolytic activity. Has a high binding affinity for m7GDP, which inhibits the complex, making this mononucleoside diphosphate a potential regulator of cap-dependent cellular processes.

Properties: The DCS1 substrate length-sensing mechanism is based on steric clashes between the enzyme and the third nucleotide of a capped mRNA.

Gene Ontology: mRNA 5'-diphosphatase activity (GO:0034353); RNA 7-methylguanosine cap binding (GO:0000340); nuclear-transcribed mRNA catabolic process (GO:0000956); perinuclear region of cytoplasm (GO:0048471); m7G(5')pppN diphosphatase complex (GO:0106095)